One subsystem of OptFlux repository model iAK692, a genome-scale metabolic model of an organism that the file does not name: 15 reactions and 17 genes.

1. SP0001, EC 2.7.1.2
   alpha-D-glucose + ATP -> alpha-D-glucose-6-phosphate + ADP + H+  (cytosol)
   Genes: SPLC1_S271400

2. SP0016, EC 5.3.1.9
   alpha-D-glucose-6-phosphate <-> fructose-6-phosphate  (cytosol)
   Genes: SPLC1_S100740

3. SP0004, EC 2.7.1.11
   ATP + fructose-6-phosphate -> ADP + D-fructose-1,6-bisphosphate + H+  (cytosol)
   Genes: SPLC1_S541540 or SPLC1_S040060

4. SP0003, EC 3.1.3.11
   D-fructose-1,6-bisphosphate + H2O -> fructose-6-phosphate + phosphate  (cytosol)
   Genes: SPLC1_S171210 or SPLC1_S081020

5. SP0005, EC 2.7.1.11
   CTP + fructose-6-phosphate -> CDP + D-fructose-1,6-bisphosphate + H+  (cytosol)
   Genes: SPLC1_S541540 or SPLC1_S040060 Closed in the default model.

6. SP0008, EC 4.1.2.13
   D-fructose-1,6-bisphosphate <-> dihydroxy-acetone-phosphate + D-glyceraldehyde-3-phosphate  (cytosol)
   Genes: SPLC1_S300220

7. SP0009, EC 5.3.1.1
   D-glyceraldehyde-3-phosphate <-> dihydroxy-acetone-phosphate  (cytosol)
   Genes: SPLC1_S500480

8. SP0010, EC 1.2.1.12
   D-glyceraldehyde-3-phosphate + phosphate + NAD+ <-> 1,3-diphosphateglycerate + NADH + H+  (cytosol)
   Genes: SPLC1_S532100 or SPLC1_S040050

9. SP0011, EC 2.7.2.3
   3-phosphoglycerate + ATP <-> 1,3-diphosphateglycerate + ADP  (cytosol)
   Genes: SPLC1_S600190

10. SP0006, EC 2.7.1.11
   UTP + fructose-6-phosphate -> UDP + D-fructose-1,6-bisphosphate + H+  (cytosol)
   Genes: SPLC1_S541540 or SPLC1_S040060 Closed in the default model.

11. SP0007, EC 2.7.1.11
   ITP + fructose-6-phosphate -> IDP + D-fructose-1,6-bisphosphate + H+  (cytosol)
   Genes: SPLC1_S541540 or SPLC1_S040060 Closed in the default model.

12. SP0002, EC 2.7.1.2
   beta-D-glucose + ATP -> beta-D-glucose-6-phosphate + ADP + 2 H+  (cytosol)
   Genes: SPLC1_S271400 Closed in the default model.

13. SP0012, EC 5.4.2.1
   3-phosphoglycerate <-> 2-phosphoglycerate  (cytosol)
   Genes: SPLC1_S532500 or SPLC1_S532490 or SPLC1_S531410

14. SP0013, EC 4.2.1.11
   2-phosphoglycerate <-> phosphoenolpyruvate + H2O  (cytosol)
   Genes: SPLC1_S051390

15. SP0014, EC 2.7.1.40
   ADP + phosphoenolpyruvate + H+ -> ATP + pyruvate  (cytosol)
   Genes: SPLC1_S540980 or SPLC1_S090300

Genes: SPLC1_S271400, SPLC1_S171210, SPLC1_S081020, SPLC1_S541540, SPLC1_S040060, SPLC1_S300220, SPLC1_S500480, SPLC1_S532100, SPLC1_S040050, SPLC1_S600190, SPLC1_S532500, SPLC1_S532490, SPLC1_S531410, SPLC1_S051390, SPLC1_S540980, SPLC1_S090300, SPLC1_S100740

Subsystem: Glycolysis